Left side:
- GTP [GTP(4−)]: CHEBI:37565; formula C10H12N5O14P3, charge -4; SMILES Nc1nc2c(ncn2[C@@H]2O[C@H](COP(=O)([O-])OP(=O)([O-])OP(=O)([O-])[O-])[C@@H](O)[C@H]2O)c(=O)[nH]1
- NAD(+) [NAD(1−)]: CHEBI:57540; formula C21H26N7O14P2, charge -1; SMILES NC(=O)c1ccc[n+]([C@@H]2O[C@H](COP(=O)([O-])OP(=O)([O-])OC[C@H]3O[C@@H](n4cnc5c(N)ncnc54)[C@H](O)[C@@H]3O)[C@@H](O)[C@H]2O)c1
Right side:
- GDP [GDP(3−)]: CHEBI:58189; formula C10H12N5O11P2, charge -3; SMILES Nc1nc2c(ncn2[C@@H]2O[C@H](COP(=O)([O-])OP(=O)([O-])[O-])[C@@H](O)[C@H]2O)c(=O)[nH]1
- NADP(+) [NADP(3−)]: CHEBI:58349; formula C21H25N7O17P3, charge -3; SMILES NC(=O)c1ccc[n+]([C@@H]2O[C@H](COP(=O)([O-])OP(=O)([O-])OC[C@H]3O[C@@H](n4cnc5c(N)ncnc54)[C@H](OP(=O)([O-])[O-])[C@@H]3O)[C@@H](O)[C@H]2O)c1
- H(+) [hydron]: CHEBI:15378; formula H, charge 1; SMILES [H+]
Reaction SMILES (left to right): NC1=NC2=C(N=CN2[C@@H]2O[C@H](COP(=O)([O-])OP(=O)([O-])OP(=O)([O-])[O-])[C@@H](O)[C@H]2O)C(=O)N1.NC(=O)C1=CC=C[N+]([C@@H]2O[C@H](COP(=O)([O-])OP(=O)([O-])OC[C@H]3O[C@@H](N4C=NC5=C4N=CN=C5N)[C@H](O)[C@@H]3O)[C@@H](O)[C@H]2O)=C1>>NC1=NC2=C(N=CN2[C@@H]2O[C@H](COP(=O)([O-])OP(=O)([O-])[O-])[C@@H](O)[C@H]2O)C(=O)N1.NC(=O)C1=CC=C[N+]([C@@H]2O[C@H](COP(=O)([O-])OP(=O)([O-])OC[C@H]3O[C@@H](N4C=NC5=C4N=CN=C5N)[C@H](OP(=O)([O-])[O-])[C@@H]3O)[C@@H](O)[C@H]2O)=C1.[H+]
Status: approved, chemically balanced.

Enzymes curated in Swiss-Prot (1 proteins, 1 organisms):
- Methanocaldococcus jannaschii (strain ATCC 43067 / DSM 2661 / JAL-1 / JCM 10045 / NBRC 100440) (Methanococcus jannaschii): MJ0917, Bifunctional NADP phosphatase/NAD kinase (Q58327; physiological direction left-to-right; experimental; PMID:16192277)

Literature: PMID:16192277

These participants make up RHEA:75171: GTP + NAD(+) = GDP + NADP(+) + H(+)
